Caption: Salicylic acid (SA) and clubroot defense. SA is synthesized from chorismate via isochorismate (IC) or phenylalanine (Phe) by the isochorismate synthase (ICS) and phenylalanine ammonia-lyase (PAL) pathways, respectively. The ICS pathway likely predominates in Brassicaceae plants infected with P. brassicae. Key ICS pathway genes, EDS5, PBS3, and EPS1, are typically upregulated during P. brassicae infection, with resistant interactions typically showing stronger expression and higher SA levels. SA levels are further regulated by conversion into various forms, such as methyl SA (MeSA), catalyzed by BSMT1, with P. brassicae also harboring a functional BSMT homolog. In SA signaling, NPR receptors interact with TGA transcription factors to regulate SA-responsive gene expression. P. brassicae infection often enhances NPR expression, suggesting the activation of SA-mediated defense mechanisms
Paper: The Complex Roles of Plant Hormones During Clubroot Disease Development in the Brassicaceae. Charitha P. A. Jayasinghege, et al. J Plant Growth Regul. 2025 Aug 1;44(10). PMC12559101, F4
Pathway figure: Salicylic acid (SA) and clubroot defense
